Organism: Homo sapiens
Source: PhosphoSitePlus regulatory sites

Modified sites with a known effect (3):
- T116 phosphorylation: LASELAKtPQKSVSF | function: molecular association, regulation | process: cell cycle regulation | other binding: DNA (disrupted) | PMID 22334659; 24732362
- S188 phosphorylation: SEYSASNsEDDEGVA | process: cell cycle regulation; carcinogenesis, induced; apoptosis, inhibited; transcription, induced | PMID 21947279; 23188630
- T226 phosphorylation: SAPVGKEtPSKRMKR | function: molecular association, regulation | process: cell cycle regulation | other binding: DNA (disrupted) | PMID 22334659; 24732362

Protein: ORC2 (origin recognition complex subunit 2)
Protein type: DNA replication
UniProt: Q13416
